MNXR184222: reaction in the MetaNetX namespace

Reaction: ent-cassa-12,15-diene-2beta,3beta-diol-11-one + Flavin + H2O = ent-3beta-hydroxy-cassa-12,15-diene-11-one + Reduced flavin + O2
Not balanced or not checked.
Compounds:
- ent-cassa-12,15-diene-2beta,3beta-diol-11-one (MNXM116118; metacycM:CPD-16676), C20H30O3, charge 0, SMILES C=CC1=CC(=O)[C@@H]2C(CC[C@@H]3C(C)(C)[C@H](O)[C@H](O)C[C@@]23C)[C@@H]1C
- Flavin (MNXM729101; seedM:cpd11630), C12H9N4O2*, charge 0, SMILES [*]N1C2=CC(C)=C(C)C=C2N=C2C(=O)NC(=O)N=C21
- H2O (WATER; mnx:WATER), H2O, charge 0, SMILES [H]O[H]
- ent-3beta-hydroxy-cassa-12,15-diene-11-one (MNXM116119; metacycM:CPD-16675), C20H30O2, charge 0, SMILES C=CC1=CC(=O)[C@@H]2C(CC[C@@H]3C(C)(C)[C@H](O)CC[C@@]23C)[C@@H]1C
- Reduced flavin (MNXM728242; seedM:cpd21035), C12H11N4O2*, charge 0, SMILES [*]N1C2=CC(C)=C(C)C=C2NC2C(=O)NC(=O)N=C21
- O2 (MNXM735438; chebi:15379), O2, charge 0, SMILES O=O

The same reaction in each source database:
- ModelSEED rxn41733: O2 + Reduced flavin + (3alpha,14alpha)-3-hydroxy-14-methyl-13-vinylpodocarp-12-en-11-one = H2O + H+ + Flavin + (2alpha,3alpha,14alpha)-2,3-dihydroxy-14-methyl-13-vinylpodocarp-12-en-11-one
